Phenylpropanoid biosynthesis in Lolium perenne (Perennial ryegrass)

Class: Aromatic compound metabolism

Member: Probable cinnamyl alcohol dehydrogenase, UniProt O22380, EC 1.1.1.195
  (E)-cinnamaldehyde + NADPH + H(+) => (E)-cinnamyl alcohol + NADP(+) [RHEA:10392]
  (E)-coniferaldehyde + NADPH + H(+) => (E)-coniferol + NADP(+) [RHEA:22444]
  (E)-sinapaldehyde + NADPH + H(+) => (E)-sinapyl alcohol + NADP(+) [RHEA:45704]
  (E)-4-coumaraldehyde + NADPH + H(+) => (E)-4-coumaroyl alcohol + NADP(+) [RHEA:45724]
  (E)-caffeyl aldehyde + NADPH + H(+) => (E)-caffeyl alcohol + NADP(+) [RHEA:45728]
  Cofactors: Zn(2+)
  Evidence for the pathway: by similarity
